Lipoprotein biosynthesis (signal peptide cleavage) in Francisella tularensis subsp. holarctica (strain OSU18)

Class: Protein modification

Member: Lipoprotein signal peptidase, gene lspA (FTH_0427), UniProt Q0BNB6, EC 3.4.23.36
  Release of signal peptides from bacterial membrane prolipoproteins. Hydrolyzes -Xaa-Yaa-Zaa-|-(S,diacylglyceryl)Cys-, in which Xaa is hydrophobic (preferably Leu), and Yaa (Ala or Ser) and Zaa (Gly or Ala) have small, neutral side chains.
  Location: Cell inner membrane; Multi-pass membrane protein
  Function: This protein specifically catalyzes the removal of signal peptides from prolipoproteins.
  Evidence for the pathway: by sequence model
